Caption: Working model. Upon glucose deprivation, the interaction between HSC70 and OGT increases, thus promoting HSC70 O-GlcNAcylation at T430, which in turn upregulates the CMA pathway for client protein degradation. CMA, chaperone-mediated autophagy; HSC70, heat shock cognate protein 70; O-GlcNAc, O-linked β-N-acetylglucosamine; OGT, O-GlcNAc transferase
Paper: Starvation-induced HSC70 O-GlcNAcylation activates chaperone-mediated autophagy. Ningda Xu, et al. J Biol Chem. 2026 Jul;302(7). PMC13273674, F7
Pathway figure: Working model
